NOD1: pathway-derived functional interactions
Reactome functional interaction network. Organism: Homo sapiens.

NOD1 acts on [catalysis] MAP2K3, MAP2K4, MAP2K6, MAP2K7.
NOD1 acts on and is acted on by [activation, catalysis, same complex, shared input] IKBKG.
NOD1 acts on and is acted on by [activation, catalysis] CHUK, IKBKB.
NOD1 is acted on by [activation, same complex, shared input] MAP3K7, TAB1, TAB2, TAB3.
NOD1 is acted on by [catalysis] CYLD, ITCH, TNFAIP3, TRAF6, UBE2N, UBE2V1.
NOD1 is functionally linked, without direction, to [same complex, shared input] CARD9, CASP8, RIPK2.